EC 1.14.99.57: heme oxygenase (mycobilin-producing) (BRENDA)
Synonyms: heme-degrading monooxygenase HmoB, mhuD, mycobacterial heme utilization, degrader, Rv3592
MetaCyc pathways: heme degradation VII

Graves, A.B.; Morse, R.P.; Chao, A.; Iniguez, A.; Goulding, C.W.; Liptak, M.D. Crystallographic and spectroscopic insights into heme degradation by Mycobacterium tuberculosis MhuD (2014), Inorg. Chem., 53, 5931-5940.
Organisms: Mycobacterium tuberculosis, Mycobacterium tuberculosis ATCC 25618
Protein: mhuD (P9WKH3) [Mycobacterium tuberculosis, Mycobacterium tuberculosis ATCC 25618]
Cofactors: heme [Mycobacterium tuberculosis]
Localisation: cytoplasm [Mycobacterium tuberculosis]
Crystal structure: cyanide-inhibited MhuD in complex with heme as well as detailed characterization of this species. There is no evidence for an ordered network of water molecules on the distal side of the heme substrate. The degree of heme ruffling in the crystal structure is greater than that observed for heme oxygenases and less than that observed for heme-degrading enzyme IsdI. The Fe 3dxz-, 3dyz-, and 3dxy-based molecular orbitals are very close in energy, and the room-temperature 1H NMR spectrum is consistent with population of both a 2Eg electronic state with a (dxy)2(dxz,dyz)3 electron configuration, and a 2B2g state with a (dxz,dyz)4(dxy)1 electron configuration. MhuD-heme-CN has a 2B2g electronic ground state with a low-lying 2Eg excited state [Mycobacterium tuberculosis]
Names used: heme-degrading monooxygenase HmoB [Mycobacterium tuberculosis]; mhuD [Mycobacterium tuberculosis]

Nambu, S.; Matsui, T.; Goulding, C.W.; Takahashi, S.; Ikeda-Saito, M. A new way to degrade heme: the Mycobacterium tuberculosis enzyme MhuD catalyzes heme degradation without generating CO (2013), J. Biol. Chem., 288, 10101-10109.
Organisms: Mycobacterium tuberculosis, Mycobacterium tuberculosis H37Rv
Protein: mhuD (P9WKH3) [Mycobacterium tuberculosis, Mycobacterium tuberculosis H37Rv]
Natural substrates and products: MhuD catalysis does not generate CO. MhuD cleaves heme at the alpha-meso position but retains the meso-carbon atom at the cleavage site. The tetrapyrrole product of MhuD, mycobilin, has an aldehyde group at the cleavage site and a carbonyl group at either the beta-meso or the delta-meso position. MhuD catalysis does not involve verdoheme [Mycobacterium tuberculosis, Mycobacterium tuberculosis H37Rv]; protoheme + 3 reduced acceptor + 3 O2 -> mycobilin a + Fe2+ + 3 acceptor + 3 H2O [Mycobacterium tuberculosis, Mycobacterium tuberculosis H37Rv]; protoheme + 3 reduced acceptor + 3 O2 -> mycobilin b + Fe2+ + 3 acceptor + 3 H2O [Mycobacterium tuberculosis, Mycobacterium tuberculosis H37Rv]
Cofactors: heme [Mycobacterium tuberculosis]
Crystal structure: the catalytically active 1:1 heme-MhuD complex has an active site structure similar to those of heme degrading enzymes IsdG and IsdI, including the nonplanarity (ruffling) of the heme group bound to the enzyme [Mycobacterium tuberculosis]

Chim, N.; Iniguez, A.; Nguyen, T.Q.; Goulding, C.W. Unusual diheme conformation of the heme-degrading protein from Mycobacterium tuberculosis (2010), J. Mol. Biol., 395, 595-608.
Organisms: Mycobacterium tuberculosis, Mycobacterium tuberculosis ATCC 25618
Protein: mhuD (P9WKH3) [Mycobacterium tuberculosis, Mycobacterium tuberculosis ATCC 25618]
Cofactors: heme (MhuD can bind heme in a 1:2 protein to heme ratio, although the MhuD-diheme complex is inactive) [Mycobacterium tuberculosis]
Crystal structure: MhuD-diheme complex, to 1.75 A resolution, reveals two stacked hemes forming extensive contacts with residues in the active site. The solvent-exposed heme is axially liganded by His75 and is stacked planar upon the solvent-protected heme. The solvent-protected heme is coordinated by a chloride ion which is, in turn, stabilized by residue Asn7 [Mycobacterium tuberculosis]
Names used: mycobacterial heme utilization, degrader [Mycobacterium tuberculosis]; Rv3592 [Mycobacterium tuberculosis]

Graves, A.B.; Graves, M.T.; Liptak, M.D. Measurement of heme ruffling changes in MhuD using UV-vis pectroscopy (2016), J. Phys. Chem. B, 120, 3844-3853.
Organisms: Mycobacterium tuberculosis, Mycobacterium tuberculosis ATCC 25618
Protein: mhuD (P9WKH3) [Mycobacterium tuberculosis, Mycobacterium tuberculosis ATCC 25618]
Cofactors: heme (small amounts of heme ruffling have no influence on the energy of the Q-band and blue-shift the Soret band due to symmetry-allowed mixing of the Fe 3dxy and porphyrin a2u orbitals. Larger amounts of ruffling red-shift both the Q and Soret bands due to disruption of pi-bonding within the porphyrin ring) [Mycobacterium tuberculosis]
Variants: W66A (steric bulk at residue 66 promotes MhuD-catalyzed heme oxygenation, and this reaction does not depend upon the generation of free peroxide. The protein fold is similar to wild-type) [Mycobacterium tuberculosis]; W66F (steric bulk at residue 66 promotes MhuD-catalyzed heme oxygenation, and this reaction does not depend upon the generation of free peroxide. The protein fold is similar to wild-type) [Mycobacterium tuberculosis]